Left side:
- 3-oxosphinganine [3-dehydrosphinganinium(1+)]: CHEBI:58299; formula C18H38NO2, charge 1; SMILES CCCCCCCCCCCCCCCC(=O)[C@@H]([NH3+])CO
- decanoyl-CoA [decanoyl-CoA(4−)]: CHEBI:61430; formula C31H50N7O17P3S, charge -4; SMILES CCCCCCCCCC(=O)SCCNC(=O)CCNC(=O)[C@H](O)C(C)(C)COP(=O)([O-])OP(=O)([O-])OC[C@H]1O[C@@H](n2cnc3c(N)ncnc32)[C@H](O)[C@@H]1OP(=O)([O-])[O-]
Right side:
- N-decanoyl-3-oxosphinganine [N-decanoyl-3-ketodihydrosphingosine]: CHEBI:189538; formula C28H55NO3, charge 0; SMILES CCCCCCCCCCCCCCCC(=O)[C@H](CO)NC(=O)CCCCCCCCC
- CoA [coenzyme A(4−)]: CHEBI:57287; formula C21H32N7O16P3S, charge -4; SMILES CC(C)(COP(=O)([O-])OP(=O)([O-])OC[C@H]1O[C@@H](n2cnc3c(N)ncnc32)[C@H](O)[C@@H]1OP(=O)([O-])[O-])[C@@H](O)C(=O)NCCC(=O)NCCS
- H(+) [hydron]: CHEBI:15378; formula H, charge 1; SMILES [H+]
Reaction SMILES (left to right): CCCCCCCCCCCCCCCC(=O)[C@@H]([NH3+])CO.CCCCCCCCCC(=O)SCCNC(=O)CCNC(=O)[C@H](O)C(C)(C)COP(=O)([O-])OP(=O)([O-])OC[C@H]1O[C@@H](N2C=NC3=C(N)N=CN=C32)[C@H](O)[C@@H]1OP(=O)([O-])[O-]>>CCCCCCCCCCCCCCCC(=O)[C@H](CO)NC(=O)CCCCCCCCC.CC(C)(COP(=O)([O-])OP(=O)([O-])OC[C@H]1O[C@@H](N2C=NC3=C2N=CN=C3N)[C@H](O)[C@@H]1OP(=O)([O-])[O-])[C@@H](O)C(=O)NCCC(=O)NCCS.[H+]
Status: approved, chemically balanced.

Enzymes curated in Swiss-Prot (1 proteins, 1 organisms):
- Caulobacter vibrioides (strain NA1000 / CB15N) (Caulobacter crescentus): bcerS, Bacterial ceramide synthase (A0A0H3C8X0; physiological direction left-to-right; experimental; PMID:34969973)

Literature: PMID:34969973

These participants make up RHEA:70371: 3-oxosphinganine + decanoyl-CoA = N-decanoyl-3-oxosphinganine + CoA + H(+)
Specific form of: 3-oxosphinganine + a fatty acyl-CoA = N-acyl-3-oxosphinganine + CoA + H(+) (RHEA:70359)
